Outer capsid protein VP4 (UniProt P11114, HMDBP14287); also called Hemagglutinin

Organism: Porcine rotavirus serotype 5/strain OSU
Specific function: Spike-forming protein that mediates virion attachment to the host epithelial cell receptors and plays a major role in cell penetration, determination of host range restriction and virulence. Rotavirus attachment and entry into the host cell probably involves multiple sequential contacts between the outer capsid proteins VP4 and VP7, and the cell receptors. It is subsequently lost, together with VP7, following virus entry into the host cell. Following entry into the host cell, low intracellular or intravesicular Ca(2+) concentration probably causes the calcium-stabilized VP7 trimers to dissociate from the virion. This step is probably necessary for the membrane-disrupting entry step and the release of VP4, which is locked onto the virion by VP7. During the virus exit from the host cell, VP4 seems to be required to target the newly formed virions to the host cell lipid rafts.Forms the spike 'foot' and 'body' and acts as a membrane permeabilization protein that mediates release of viral particles from endosomal compartments into the cytoplasm. During entry, the part of VP5* that protrudes from the virus folds back on itself and reorganizes from a local dimer to a trimer. This reorganization may be linked to membrane penetration by exposing VP5* hydrophobic region. In integrin-dependent strains, VP5* targets the integrin heterodimer ITGA2/ITGB1 for cell attachment.Forms the head of the spikes and mediates the recognition of specific host cell surface glycans. It is the viral hemagglutinin and an important target of neutralizing antibodies. In sialic acid-dependent strains, VP8* binds to host cell sialic acid, most probably a ganglioside, providing the initial contact. In some other strains, VP8* mediates the attachment to histo-blood group antigens (HBGAs) for viral entry.
Domains: Rota_VP4_MID (PF17477), VP4_helical (PF17478), VP4_haemagglut (PF00426)

Gene Ontology
Biological process: viral entry via permeabilization of inner membrane; permeabilization of host organelle membrane involved in viral entry into host cell; virion attachment to host cell
Cellular component: host cytoskeleton; host cell rough endoplasmic reticulum; host cell endoplasmic reticulum-Golgi intermediate compartment; viral outer capsid; host cell plasma membrane; membrane

References
PMID 16575520, PMID 11907248, PMID 2850544, PMID 17306299